A compound

Properties
  Formula: C37H44O14
  Exact mass: 712.2731
  Mol weight: 712.73

Reactions
  104-2 + dTDP-beta-L-rhodinose + dTDP-D-olivose <=> this compound + 2 dTDP (R06662)

Pathways
  Biosynthesis of type II polyketide products (map01057)
  Biosynthesis of secondary metabolites (map01110)

The compound described above: 124-1
KEGG compound C12409

Cross-references
  PubChem: 582799
  NIKKAJI: J533.516G
